MNXR99220: Fatty-acyl-CoA elongation (n-C20:4CoA)

Reaction: (6Z,9Z,12Z,15Z)-octadecatetraenoyl-CoA + malonyl-CoA + 5 H(+) + O2 + 4 NADPH = (8Z,11Z,14Z,17Z)-eicosatetraenoyl-CoA + CO2 + 4 NADP(+) + CoA + 3 H2O
Mass and charge balanced.

The same reaction in each source database:
- BiGG FAEL184 (Fatty-acyl-CoA elongation (n-C20:4CoA)): CO2 CO2 + Coenzyme A + 3 H2O H2O + 4 Nicotinamide adenine dinucleotide phosphate + Eicosatetranoyl coenzyme A = 5 H+ + Malonyl CoA C24H33N7O19P3S + 4 Nicotinamide adenine dinucleotide phosphate - reduced + O2 O2 + Stearidonyl coenzyme A
- VMH FAEL184: O2 + 5 h + 4 Nicotinamide adenine dinucleotide phosphate - reduced + stearidonyl coenzyme A + Malonyl-CoA => 3 Water + 4 Nicotinamide adenine dinucleotide phosphate + Carbon dioxide + Coenzyme A + eicosatetranoyl coenzyme A
